Reaction: (4Z)-5-Bromo-2-oxo-4-hexenedioate = (4Z)-5-Bromo-2-hydroxymuconate
Not balanced or not checked.

The same reaction in each source database:
- SABIO-RK: (4Z)-5-Bromo-2-hydroxymuconate = (4Z)-5-Bromo-2-oxo-4-hexenedioate

Names: 2-hydroxymuconate tautomerase
EC numbers: 5.3.2.6 (2-hydroxymuconate tautomerase)
Source identifiers: SABIO-RK 14763
MetaNetX MNXR172589
